Organism: Homo sapiens

Regulation collected from pathway and interaction resources:
- HIF1A (Hypoxia-inducible factor 1-alpha) regulates transcription of [this gene product] [HTRIdb; PMID 19828020]

Intercellular roles and location: intracellular

Target: GPATCH1
Identifier: Q9BRR8
Protein name: G patch domain-containing protein 1